Curated chemical-gene interactions, Comparative Toxicogenomics Database
Organism: Gallus gallus

Effects on cell and tissue processes:
- the compound results in increased voluntary skeletal muscle contraction, in Neck Muscles (PMID 21319174)
- Gallamine Triethiodide inhibits the reaction [the compound results in increased voluntary skeletal muscle contraction], in Neck Muscles (PMID 21319174)

Compound: Cnidarian Venoms (MeSH D003064)
